BioModels MODEL0912160003: Luo1994_CardiacVentricularActionPotential

Publication: PMID 7514509

This a model from the article:
A dynamic model of the cardiac ventricular action potential. I. Simulations of ionic currents and concentration changes.
Luo CH, Rudy Y. Circ Res 1994 Jun;74(6):1071-96 7514509 ,
Abstract:
A mathematical model of the cardiac ventricular action potential is presented. In our previous work, the membrane Na+ current and K+ currents were formulated. The present article focuses on processes that regulate intracellular Ca2+ and depend on its concentration. The model presented here for the mammalian ventricular action potential is based mostly on the guinea pig ventricular cell. However, it provides the framework for modeling other types of ventricular cells with appropriate modifications made to account for species differences. The following processes are formulated: Ca2+ current through the L-type channel (ICa), the Na(+)-Ca2+ exchanger, Ca2+ release and uptake by the sarcoplasmic reticulum (SR), buffering of Ca2+ in the SR and in the myoplasm, a Ca2+ pump in the sarcolemma, the Na(+)-K+ pump, and a nonspecific Ca(2+)-activated membrane current. Activation of ICa is an order of magnitude faster than in previous models. Inactivation of ICa depends on both the membrane voltage and [Ca2+]i. SR is divided into two subcompartments, a network SR (NSR) and a junctional SR (JSR). Functionally, Ca2+ enters the NSR and translocates to the JSR following a monoexponential function. Release of Ca2+ occurs at JSR and can be triggered by two different mechanisms, Ca(2+)-induced Ca2+ release and spontaneous release. The model provides the basis for the study of arrhythmogenic activity of the single myocyte including afterdepolarizations and triggered activity. It can simulate cellular responses under different degrees of Ca2+ overload. Such simulations are presented in our accompanying article in this issue of Circulation Research.
This model was taken from the CellML repository and automatically converted to SBML.
The original model was: Luo CH, Rudy Y. (1994) - version02


Rules and equations
- d(V_membrane)/dt = dV_dt
- d(m)/dt = alpha_m * (1 - m) - beta_m * m
- d(h)/dt = alpha_h * (1 - h) - beta_h * h
- d(j)/dt = alpha_j * (1 - j) - beta_j * j
- d(d)/dt = alpha_d * (1 - d) - beta_d * d
- d(f)/dt = alpha_f * (1 - f) - beta_f * f
- d(X)/dt = alpha_X * (1 - X) - beta_X * X
- d(Nai)/dt = (-(i_Na + i_CaNa + i_Na_b + i_ns_Na + i_NaCa * 3 + i_NaK * 3)) * Am / (V_myo * F)
- d(Cai_ionic_concentrations)/dt = (-(i_CaCa + i_p_Ca + i_Ca_b - i_NaCa)) * Am / (2 * V_myo * F) + i_rel * V_JSR / V_myo + (i_leak - i_up) * V_NSR / V_myo
- d(Ki)/dt = (-(i_CaK + i_K + i_K1 + i_Kp + i_ns_K + -i_NaK * 2)) * Am / (V_myo * F)
- d(Ca_JSR)/dt = -(i_rel - i_tr * V_NSR / V_JSR)
- d(Ca_NSR)/dt = -(i_leak + i_tr - i_up)
- dV_dt = (I_st - (i_Na + i_Ca_L + i_K + i_K1 + i_Kp + i_NaCa + i_p_Ca + i_Na_b + i_Ca_b + i_NaK + i_ns_Ca)) / Cm
- IStimC = I_st
- i_Na = g_Na * m^3 * h * j * (V_membrane - E_Na)
- E_Na = R * T / F * ln(Nao / Nai)
- alpha_m = 0.32 * (V_fast_sodium_current_m_gate + 47.13) / (1 - exp((-0.1) * (V_fast_sodium_current_m_gate + 47.13)))
- beta_m = 0.08 * exp((-V_fast_sodium_current_m_gate) / 11)
- alpha_h = {0.135 * exp((80 + V_fast_sodium_current_h_gate) / (-6.8)) if V_fast_sodium_current_h_gate < -40; otherwise 0}
- beta_h = {3.56 * exp(0.079 * V_fast_sodium_current_h_gate) + 310000 * exp(0.35 * V_fast_sodium_current_h_gate) if V_fast_sodium_current_h_gate < -40; otherwise 1 / (0.13 * (1 + exp((V_fast_sodium_current_h_gate + 10.66) / (-11.1))))}
- alpha_j = {((-127140) * exp(0.2444 * V_fast_sodium_current_j_gate) - 3.474e-05 * exp((-0.04391) * V_fast_sodium_current_j_gate)) * (V_fast_sodium_current_j_gate + 37.78) / (1 + exp(0.311 * (V_fast_sodium_current_j_gate + 79.23))) if V_fast_sodium_current_j_gate < -40; otherwise 0}
- beta_j = {0.1212 * exp((-0.01052) * V_fast_sodium_current_j_gate) / (1 + exp((-0.1378) * (V_fast_sodium_current_j_gate + 40.14))) if V_fast_sodium_current_j_gate < -40; otherwise 0.3 * exp((-2.535e-07) * V_fast_sodium_current_j_gate) / (1 + exp((-0.1) * (V_fast_sodium_current_j_gate + 32)))}
- i_CaCa = d * f * f_Ca * I_CaCa
- i_CaNa = d * f * f_Ca * I_CaNa
- i_CaK = d * f * f_Ca * I_CaK
- I_CaCa = P_Ca * 2^2 * V_membrane * F^2 / (R * T) * (gamma_Cai * Cai_ionic_concentrations * exp(2 * V_membrane * F / (R * T)) - gamma_Cao * Cao) / (exp(2 * V_membrane * F / (R * T)) - 1)
- I_CaNa = P_Na * 1^2 * V_membrane * F^2 / (R * T) * (gamma_Nai * Nai * exp(1 * V_membrane * F / (R * T)) - gamma_Nao * Nao) / (exp(1 * V_membrane * F / (R * T)) - 1)
- I_CaK = P_K * 1^2 * V_membrane * F^2 / (R * T) * (gamma_Ki * Ki * exp(1 * V_membrane * F / (R * T)) - gamma_Ko * Ko) / (exp(1 * V_membrane * F / (R * T)) - 1)
- i_Ca_L = i_CaCa + i_CaK + i_CaNa
- alpha_d = d_infinity / tau_d
- d_infinity = 1 / (1 + exp(-(V_L_type_Ca_channel_d_gate + 10) / 6.24))
- tau_d = d_infinity * (1 - exp(-(V_L_type_Ca_channel_d_gate + 10) / 6.24)) / (0.035 * (V_L_type_Ca_channel_d_gate + 10))
- beta_d = (1 - d_infinity) / tau_d
- alpha_f = f_infinity / tau_f
- f_infinity = 1 / (1 + exp((V_L_type_Ca_channel_f_gate + 35.06) / 8.6)) + 0.6 / (1 + exp((50 - V_L_type_Ca_channel_f_gate) / 20))
- tau_f = 1 / (0.0197 * exp(-(0.0337 * (V_L_type_Ca_channel_f_gate + 10))^2) + 0.02)
- beta_f = (1 - f_infinity) / tau_f
- f_Ca = 1 / (1 + (Cai_L_type_Ca_channel_f_Ca_gate / Km_Ca)^2)
- g_K = g_K_max * sqrt(Ko / 5.4)
- E_K = R * T / F * ln((Ko + PR_NaK * Nao) / (Ki + PR_NaK * Nai))
- i_K = g_K * X^2 * Xi * (V_membrane - E_K)
- alpha_X = 7.19e-05 * (V_time_dependent_potassium_current_X_gate + 30) / (1 - exp((-0.148) * (V_time_dependent_potassium_current_X_gate + 30)))
- beta_X = 0.000131 * (V_time_dependent_potassium_current_X_gate + 30) / (-1 + exp(0.0687 * (V_time_dependent_potassium_current_X_gate + 30)))
- Xi = 1 / (1 + exp((V_time_dependent_potassium_current_Xi_gate - 56.26) / 32.1))
- g_K1 = g_K1_max * sqrt(Ko / 5.4)
- E_K1 = R * T / F * ln(Ko / Ki)
- i_K1 = g_K1 * K1_infinity * (V_membrane - E_K1)
- alpha_K1 = 1.02 / (1 + exp(0.2385 * (V_time_independent_potassium_current_K1_gate - E_K1 - 59.215)))
- beta_K1 = (0.49124 * exp(0.08032 * (V_time_independent_potassium_current_K1_gate + 5.476 - E_K1)) + exp(0.06175 * (V_time_independent_potassium_current_K1_gate - (E_K1 + 594.31)))) / (1 + exp((-0.5143) * (V_time_independent_potassium_current_K1_gate - E_K1 + 4.753)))
- K1_infinity = alpha_K1 / (alpha_K1 + beta_K1)
- E_Kp = E_K1
- Kp = 1 / (1 + exp((7.488 - V_membrane) / 5.98))
- i_Kp = g_Kp * Kp * (V_membrane - E_Kp)
- i_p_Ca = I_pCa * Cai_ionic_concentrations / (K_mpCa + Cai_ionic_concentrations)
- E_NaN = E_Na
- i_Na_b = g_Nab * (V_membrane - E_NaN)
- E_CaN = R * T / (2 * F) * ln(Cao / Cai_ionic_concentrations)
- i_Ca_b = g_Cab * (V_membrane - E_CaN)
- f_NaK = 1 / (1 + 0.1245 * exp((-0.1) * V_membrane * F / (R * T)) + 0.0365 * sigma * exp(-V_membrane * F / (R * T)))
- sigma = 1 / 7 * (exp(Nao / 67.3) - 1)
- i_NaK = I_NaK * f_NaK * 1 / (1 + (K_mNai / Nai)^1.5) * Ko / (Ko + K_mKo)
- EnsCa = R * T / F * ln((Ko + Nao) / (Ki + Nai))
- Vns = V_membrane - EnsCa
- i_ns_Na = I_ns_Na * 1 / (1 + (K_m_ns_Ca / Cai_ionic_concentrations)^3)
- i_ns_K = I_ns_K * 1 / (1 + (K_m_ns_Ca / Cai_ionic_concentrations)^3)
- i_ns_Ca = i_ns_Na + i_ns_K
- I_ns_Na = P_ns_Ca * 1^2 * Vns * F^2 / (R * T) * (gamma_Nai * Nai * exp(1 * Vns * F / (R * T)) - gamma_Nao * Nao) / (exp(1 * Vns * F / (R * T)) - 1)
- I_ns_K = P_ns_Ca * 1^2 * Vns * F^2 / (R * T) * (gamma_Ki * Ki * exp(1 * Vns * F / (R * T)) - gamma_Ko * Ko) / (exp(1 * Vns * F / (R * T)) - 1)
- i_NaCa = K_NaCa * 1 / (K_mNa^3 + Nao^3) * 1 / (K_mCa + Cao) * 1 / (1 + K_sat * exp((eta - 1) * V_membrane * F / (R * T))) * (exp(eta * V_membrane * F / (R * T)) * Nai^3 * Cao - exp((eta - 1) * V_membrane * F / (R * T)) * Nao^3 * Cai_ionic_concentrations)
- i_rel = G_rel * (Ca_JSR - Cai_ionic_concentrations)
- G_rel = G_rel_peak * (delta_Ca_i2 - delta_Ca_ith) / (K_mrel + delta_Ca_i2 - delta_Ca_ith) * (1 - exp(-t_CICR / tau_on)) * exp(-t_CICR / tau_off)
- G_rel_peak = {0 if delta_Ca_i2 < delta_Ca_ith; otherwise G_rel_max}
- i_up = I_up * Cai_ionic_concentrations / (Cai_ionic_concentrations + K_mup)
- i_leak = K_leak * Ca_NSR
- K_leak = I_up / Ca_NSR_max
- i_tr = (Ca_NSR - Ca_JSR) / tau_tr

Parameters
V_membrane (V) = -84.624 mV; R = 8314.5 gas constant units; T = 310 kelvin; F = 96845 faradays constant units; Cm = 0.01 uF per mm2; I_st uA per mm2; g_Na = 0.16 mS per mm2; m = 0; V_fast_sodium_current_m_gate (V) mV; time_fast_sodium_current_m_gate (time) ms; h = 1; V_fast_sodium_current_h_gate (V) mV
time_fast_sodium_current_h_gate (time) ms; j = 1; V_fast_sodium_current_j_gate (V) mV; time_fast_sodium_current_j_gate (time) ms; gamma_Nai = 0.75; gamma_Nao = 0.75; gamma_Ki = 0.75; gamma_Ko = 0.75; P_Ca = 5.4e-06 mm per ms; P_Na = 6.75e-09 mm per ms; P_K = 1.93e-09 mm per ms; gamma_Cai = 1
gamma_Cao = 0.34; d = 0; V_L_type_Ca_channel_d_gate (V) mV; time_L_type_Ca_channel_d_gate (time) ms; f = 1; V_L_type_Ca_channel_f_gate (V) mV; time_L_type_Ca_channel_f_gate (time) ms; Km_Ca = 0.0006 mM; V_L_type_Ca_channel_f_Ca_gate (V) mV; time_L_type_Ca_channel_f_Ca_gate (time) ms; Cai_L_type_Ca_channel_f_Ca_gate (Cai) mM; g_K_max = 0.00282 mS per mm2
PR_NaK = 0.01833; X = 0; V_time_dependent_potassium_current_X_gate (V) mV; time_time_dependent_potassium_current_X_gate (time) ms; V_time_dependent_potassium_current_Xi_gate (V) mV; time_time_dependent_potassium_current_Xi_gate (time) ms; g_K1_max = 0.0075 mS per mm2; V_time_independent_potassium_current_K1_gate (V) mV; time_time_independent_potassium_current_K1_gate (time) ms; g_Kp = 0.000183 mS per mm2; K_mpCa = 0.0005 mM; I_pCa = 0.0115 uA per mm2
g_Nab = 1.41e-05 mS per mm2; g_Cab = 3.016e-05 mS per mm2; I_NaK = 0.015 uA per mm2; K_mNai = 10 mM; K_mKo = 1.5 mM; P_ns_Ca = 1.75e-09 mm per ms; K_m_ns_Ca = 0.0012 mM; K_NaCa = 20 uA per mm2; K_mNa = 87.5 mM; K_mCa = 1.38 mM; K_sat = 0.1; eta = 0.35
G_rel_max = 60 per ms; tau_on = 2 ms; tau_off = 2 ms; t_CICR ms; tau_tr = 180 ms; K_mrel = 0.0008 mM; K_mup = 0.00092 mM; I_up = 0.005 mM per ms; Ca_NSR_max = 15 mM; delta_Ca_i2 mM; delta_Ca_ith = 0.00018 mM; Nai = 10 mM
Nao = 140 mM; Cai_ionic_concentrations (Cai) = 0.00012 mM; Cao = 1.8 mM; Ki = 145 mM; Ko = 5.4 mM; Ca_JSR = 1.8 mM; Ca_NSR = 1.8 mM; Am = 200 per mm; V_myo = 0.68; V_JSR = 0.0048; V_NSR = 0.0552